Pathway figure: Hepatocellular carcinoma development from precancerous conditions
Paper: Genetic variants underlying precancerous conditions of hepatocellular carcinoma. Jonathan Jaime G. Guerrero, et al. Int J Cancer. 2025 Aug 20;158(3). PMC12670353, F1
Possible Homo sapiens genes, matched automatically to the figure's text: TGFA, TLR4, NANOG, VCP, MDM2, STAT4, TERT, TNF, CTNNB1, PTPRO, CIDEB, INSR, GCKR, SREBF1, PSD, MERTK, TM6SF2, APOB, CYP2E1, GUSB, HFE

Caption: Mechanisms of hepatocellular carcinoma development from precancerous conditions. The progression of HCC is described using directional red arrows, which illustrate the various stages of the disease along with the corresponding percentage likelihood of progression to the next stage. Additional blue arrows indicate potential reversibility of certain conditions. Key mechanisms through which various precancerous conditions contribute to the progression of HCC include chronic hepatitis infection from environmental and viral factors (Yellow), metabolic dysfunction‐associated steatotic liver disease (MASLD) (Pink), alcohol‐associated liver disease (ALD) (Green), and inherited disorders (Blue). Each pathway highlights the roles of inflammation, oxidative stress, fibrosis, and genetic variants that predispose individuals to liver damage and neoplastic transformation. Potential genes were labeled in italics
